mitotic actomyosin contractile ring assembly (GO:1903475)
GO-CAM causal activity model. Organism: Schizosaccharomyces pombe.

Activities:
1. molecular function regulator activity, enabled by cdc8 [PMID 12796476]
   occurs in: mitotic actomyosin contractile ring [PMID 1436080, PMID 14602073, PMID 17452625, PMID 20705466, PMID 20807799, PMID 9105045]
   part of: mitotic actomyosin contractile ring assembly [PMID 19244341]
   indirectly negatively regulates (-) step 15 (myo2 microfilament motor activity) [PMID 12796476]; step 14 (myp2 microfilament motor activity) [PMID 12796476]; step 6 (myo51 microfilament motor activity) [PMID 12796476]
   is constitutively upstream of step 23 (cdc12 actin filament binding) [PMID 12796476]
   provides input for step 24 (act1 structural constituent of cytoskeleton) [PMID 12796476]
2. protein serine/threonine kinase activity, enabled by shk1 [PMID 36749320]
   occurs in: mitotic actomyosin contractile ring [PMID 19029336, PMID 37746062]
   part of: mitotic actomyosin contractile ring assembly [PMID 36749320]
   directly negatively regulates (-) step 17 (cdc15 cytoskeletal protein-membrane anchor activity) [PMID 36749320]; step 12 (rlc1 cytoskeletal motor regulator activity) [PMID 36749320]
3. protein serine/threonine kinase activity, enabled by sid2 [PMID 24115772]
   occurs in: mitotic actomyosin contractile ring [PMID 25501814]
   part of: positive regulation of mitotic actomyosin contractile ring assembly [PMID 24115772]
   directly positively regulates (+) step 23 (cdc12 actin filament binding)
4. cytoskeletal motor activator activity, enabled by rng8 [PMID 27432898]
   occurs in: mitotic actomyosin contractile ring [PMID 24798735]
   part of: actomyosin contractile ring assembly actin filament bundle convergence [PMID 24798735]
   directly positively regulates (+) step 6 (myo51 microfilament motor activity)
5. cytoskeletal motor activator activity, enabled by rng9 [PMID 27432898]
   occurs in: mitotic actomyosin contractile ring [PMID 24798735]
   part of: actomyosin contractile ring assembly actin filament bundle convergence [PMID 24798735]
   directly positively regulates (+) step 6 (myo51 microfilament motor activity)
6. microfilament motor activity, enabled by myo51 [GO_REF:0000033, PMID 20705471, PMID 24798735]
   occurs in: mitotic actomyosin contractile ring [PMID 24798735]
   part of: actomyosin contractile ring assembly actin filament bundle convergence [PMID 24798735]
   provides input for step 24 (act1 structural constituent of cytoskeleton) [GO_REF:0000033, PMID 20705471, PMID 24798735]
7. protein serine/threonine kinase activity, enabled by kin1 [PMID 36749320]
   occurs in: cell division site [PMID 16823372]
   part of: negative regulation of mitotic actomyosin contractile ring assembly [PMID 36749320]
   directly negatively regulates (-) step 17 (cdc15 cytoskeletal protein-membrane anchor activity) [PMID 36749320]
8. protein serine/threonine kinase activity, enabled by pck1 [PMID 36749320]
   occurs in: mitotic actomyosin contractile ring [PMID 37746062]
   part of: negative regulation of mitotic actomyosin contractile ring assembly [PMID 36749320]
   directly negatively regulates (-) step 17 (cdc15 cytoskeletal protein-membrane anchor activity) [PMID 36749320]
9. protein serine/threonine kinase activity, enabled by pom1 [PMID 36749320]
   occurs in: mitotic actomyosin contractile ring [PMID 28914606]
   part of: negative regulation of mitotic actomyosin contractile ring assembly [PMID 36749320]
   directly negatively regulates (-) step 17 (cdc15 cytoskeletal protein-membrane anchor activity) [PMID 36749320]
10. cytoskeletal protein-membrane anchor activity, enabled by mid1 [PMID 21376595]
   occurs in: medial cortex [PMID 20870879, PMID 8946912]
   part of: mitotic actomyosin contractile ring assembly [PMID 15184401, PMID 16687577, PMID 19075108, PMID 9852154]
   directly positively regulates (+) step 11 (rng2 cytoskeletal adaptor activity) [PMID 21376595]
11. cytoskeletal adaptor activity, enabled by rng2 [PMID 21376595, PMID 21422229]
   occurs in: mitotic actomyosin contractile ring, proximal layer [PMID 28914606]
   part of: mitotic actomyosin contractile ring assembly [PMID 21376595]
   is constitutively upstream of step 13 (cdc4 activity) [PMID 21376595, PMID 21422229]; step 15 (myo2 microfilament motor activity) [PMID 21376595, PMID 21422229]; step 12 (rlc1 cytoskeletal motor regulator activity) [PMID 21376595, PMID 21422229]
12. cytoskeletal motor regulator activity, enabled by rlc1 [GO_REF:0000033, PMID 19570908]
   occurs in: mitotic actomyosin contractile ring [PMID 11056543]
   part of: mitotic actomyosin contractile ring contraction [PMID 19029336]
   directly positively regulates (+) step 15 (myo2 microfilament motor activity) [GO_REF:0000033, PMID 19570908]; step 14 (myp2 microfilament motor activity) [GO_REF:0000033, PMID 19570908]
13. activity of cdc4
   occurs in: mitotic actomyosin contractile ring [PMID 10022828, PMID 14602073, PMID 16864655, PMID 7622565, PMID 9105045]
   part of: mitotic actomyosin contractile ring assembly [GO_REF:0000033, PMID 7622565, PMID 8834798, PMID 9105045]
   directly positively regulates (+) step 15 (myo2 microfilament motor activity) [PMID 11087750]; step 14 (myp2 microfilament motor activity) [PMID 11087750]
14. microfilament motor activity, enabled by myp2 [GO_REF:0000033]
   occurs in: mitotic actomyosin contractile ring [GO_REF:0000033, PMID 10769212, PMID 14602073, PMID 16864655, PMID 26092938, PMID 30928696]
   part of: mitotic actomyosin contractile ring assembly [PMID 10769212, PMID 30928696, PMID 34613787]
   provides input for step 24 (act1 structural constituent of cytoskeleton) [GO_REF:0000033]
15. microfilament motor activity, enabled by myo2 [GO_REF:0000033, PMID 15504913, PMID 19570908, PMID 23770677, PMID 24244528]
   occurs in: mitotic actomyosin contractile ring [PMID 16864655]
   part of: mitotic actomyosin contractile ring contraction [PMID 20110347]
   provides input for step 24 (act1 structural constituent of cytoskeleton) [GO_REF:0000033, PMID 15504913, PMID 19570908, PMID 23770677, PMID 24244528]
16. protein serine/threonine phosphatase activity, enabled by clp1 [PMID 18378776]
   occurs in: mitotic actomyosin contractile ring [PMID 16085489, PMID 18378776, PMID 18951025]
   part of: positive regulation of mitotic actomyosin contractile ring assembly [PMID 29343550]
   directly positively regulates (+) step 17 (cdc15 cytoskeletal protein-membrane anchor activity) [PMID 18378776]
17. cytoskeletal protein-membrane anchor activity, enabled by cdc15 [PMID 26702831]
   occurs in: mitotic actomyosin contractile ring, proximal layer [PMID 28914606]
   part of: mitotic actomyosin contractile ring assembly [PMID 16687577, PMID 19139265, PMID 24127216, PMID 25428987, PMID 25688133, PMID 26702831, PMID 29343550, PMID 7634333]
   is constitutively upstream of step 23 (cdc12 actin filament binding) [PMID 26702831]; step 21 (for3 actin filament binding) [PMID 26702831]; step 20 (etd1 GTPase activator activity) [PMID 26702831]; step 19 (pxl1 Rho GDP-dissociation inhibitor activity) [PMID 26702831]; step 18 (rgf3 guanyl-nucleotide exchange factor activity) [PMID 26702831]
18. guanyl-nucleotide exchange factor activity, enabled by rgf3 [PMID 25473118]
   occurs in: mitotic actomyosin contractile ring, intermediate layer [PMID 28914606]
   part of: positive regulation of mitotic division septum assembly [PMID 15546915]
19. Rho GDP-dissociation inhibitor activity, enabled by pxl1 [PMID 18256290]
   occurs in: mitotic actomyosin contractile ring, intermediate layer [PMID 28914606]
   part of: actomyosin contractile ring assembly [PMID 18256290]
20. GTPase activator activity, enabled by etd1 [PMID 19736319]
   occurs in: medial cortex [PMID 15933715]
   part of: positive regulation of mitotic actomyosin contractile ring contraction [PMID 15933715]
21. actin filament binding, enabled by for3
   occurs in: medial cortex [PMID 11696322]
   part of: actin filament bundle assembly [GO_REF:0000033, PMID 11696322]
   is constitutively upstream of step 24 (act1 structural constituent of cytoskeleton)
22. cyclin-dependent protein serine/threonine kinase activity, enabled by cdc2 [PMID 29343550]
   part of: negative regulation of mitotic actomyosin contractile ring assembly [PMID 29343550]
   directly negatively regulates (-) step 23 (cdc12 actin filament binding) [PMID 29343550]
23. actin filament binding, enabled by cdc12
   input: act1
   occurs in: medial cortex [PMID 24127216]
   part of: actin filament polymerization [GO_REF:0000033, PMID 12214236, PMID 12796476, PMID 24115772, PMID 24127216, PMID 24954052, PMID 8834798]
   is constitutively upstream of step 24 (act1 structural constituent of cytoskeleton); step 25 (cdc3 molecular adaptor activity)
24. structural constituent of cytoskeleton, enabled by act1 [GO_REF:0000051]
   occurs in: mitotic actomyosin contractile ring, distal actin filament layer [PMID 28914606]
   part of: mitotic actomyosin contractile ring assembly [GO_REF:0000111]
   provides input for step 27 (F-actin capping protein complex actin filament binding) [GO_REF:0000051]; step 26 (adf1 actin filament severing activity) [GO_REF:0000051]; step 25 (cdc3 molecular adaptor activity) [GO_REF:0000051]
25. molecular adaptor activity, enabled by cdc3
   input: act1; cdc12
   part of: actin filament polymerization [PMID 19028693, PMID 24127216]
26. actin filament severing activity, enabled by adf1 [PMID 17018289, PMID 20042603, PMID 22024167]
   occurs in: mitotic actomyosin contractile ring [PMID 16467379, PMID 22024167]
   part of: mitotic actomyosin contractile ring assembly [PMID 16467379, PMID 22024167]
27. actin filament binding, enabled by F-actin capping protein complex (made of acp1, acp2) [GO_REF:0000033, PMID 15743909]
   part of: mitotic actomyosin contractile ring assembly [PMID 16866873]

Gene products: acp1, acp2, act1, adf1, cdc12, cdc15, cdc2, cdc3, cdc4, cdc8, clp1, etd1, for3, kin1, mid1, myo2, myo51, myp2, pck1, pom1, pxl1, rgf3, rlc1, rng2, rng8, rng9, shk1, sid2